MNXR96426: Beta oxidation of fatty acid

Reaction: C8:1fatty acyl-carnitine, derived from C18:4 (MNXM164654) [side 1] = C8:1fatty acyl-carnitine, derived from C18:4 (MNXM164654) [side 2]
Mass and charge balanced. Transport between compartments.

The same reaction in each source database:
- BiGG C81CRN2tm (Beta oxidation of fatty acid): C8:1fatty acyl-carnitine, derived from C18:4 [mitochondrion] = C8:1fatty acyl-carnitine, derived from C18:4 [cytosol]
- BiGG C81CRN2tx (Beta oxidation of fatty acid): C8:1fatty acyl-carnitine, derived from C18:4 [cytosol] = C8:1fatty acyl-carnitine, derived from C18:4 [peroxisome]
